Myb: innate immunity interactions
Curated in InnateDB. Organism: Mus musculus.

- Complex of 3 interactors (physical association). coimmunoprecipitation, kidney cell line, PMID 12244173
- Myb interacts with Gata2 (physical association; Gata2 dna, Myb dna). chromatin immunoprecipitation assay, bone marrow, PMID 21186366
- Myb interacts with Ldb1 (transcriptional regulation; Myb dna). chromatin immunoprecipitation assay, bone marrow, PMID 21186366
- Myb interacts with Rag2 (physical association; Rag2 dna). affinity chromatography technology, PMID 12244173; chromatin immunoprecipitation assays, pre-B cell, PMID 12244173; unspecified method, PMID 11781241
- Myb interacts with Tal1 (physical association; Myb dna). chromatin immunoprecipitation assay, bone marrow, PMID 21186366; chromatin immunoprecipitation assay, hematopoietic progenitor cell, hematopoietic cell line, PMID 19346495
- Myb interacts with Tal1 (physical association; Tal1 dna, Myb dna). chromatin immunoprecipitation assay, bone marrow, PMID 21186366; chromatin immunoprecipitation assay, hematopoietic progenitor cell, hematopoietic cell line, PMID 19346495
- PIN1 physically interacts with Myb (physical interaction). anti tag coimmunoprecipitation, kidney cell line, PMID 18359295; gst pull down, fibroblast, fibrosarcoma cell line, PMID 18359295